Organism: Staphylococcus aureus (strain COL)

Member: Pyridoxal 5'-phosphate synthase subunit PdxS, gene pdxS (SACOL0564), UniProt Q5HIF5, EC 4.3.3.6
  aldehydo-D-ribose 5-phosphate + D-glyceraldehyde 3-phosphate + L-glutamine = pyridoxal 5'-phosphate + L-glutamate + phosphate + 3 H2O + H(+) [RHEA:31507]
  Evidence for the pathway: by sequence model
Member: Pyridoxal 5'-phosphate synthase subunit PdxT, gene pdxT (SACOL0565), UniProt Q5HIF4, EC 4.3.3.6, 3.5.1.2
  aldehydo-D-ribose 5-phosphate + D-glyceraldehyde 3-phosphate + L-glutamine = pyridoxal 5'-phosphate + L-glutamate + phosphate + 3 H2O + H(+) [RHEA:31507]
  L-glutamine + H2O = L-glutamate + NH4(+) [RHEA:15889]
  Function: Catalyzes the hydrolysis of glutamine to glutamate and ammonia as part of the biosynthesis of pyridoxal 5'-phosphate. The resulting ammonia molecule is channeled to the active site of PdxS.
  Evidence for the pathway: by sequence model

Pathway: pyridoxal 5'-phosphate biosynthesis (cofactor biosynthesis) in Staphylococcus aureus (strain COL).
